iLJ478: Valine, Leucine, and Isoleucine Metabolism
Organism: Thermotoga maritima MSB8
15 reactions and 13 genes.

reaction | equation | compartment | EC | gene rule | PMID
Acetolactate synthase | H+ + 2 Pyruvate => (S)-2-Acetolactate + CO2 | cytosol | 2.2.1.6 | TM0548 and ilvH | -
Ketol-acid reductoisomerase (2,3-dihydroxy-3-methylbutanoate) | (R)-2,3-Dihydroxy-3-methylbutanoate + NADP+ <=> (S)-2-Acetolactate + H+ + NADPH | cytosol | 1.1.1.86, 1.1.1.383 | TM0550 | -
2-aceto-2-hydroxybutanoate synthase | 2-Oxobutanoate + H+ + Pyruvate => (S)-2-Aceto-2-hydroxybutanoate + CO2 | cytosol | 2.2.1.6 | TM0548 and ilvH | -
Ketol-acid reductoisomerase (2-Acetolactate) | (S)-2-Aceto-2-hydroxybutanoate + H+ + NADPH <=> (R)-2,3-Dihydroxy-3-methylpentanoate + NADP+ | cytosol | 1.1.1.86 | TM0550 | -
Dihydroxy-acid dehydratase (2,3-dihydroxy-3-methylpentanoate) | (R)-2,3-Dihydroxy-3-methylpentanoate => (S)-3-Methyl-2-oxopentanoate + H2O | cytosol | 4.2.1.9 | TM0551 | -
Isoleucine transaminase | 2-Oxoglutarate + L-Isoleucine <=> (S)-3-Methyl-2-oxopentanoate + L-Glutamate | cytosol | 2.6.1.42 | TM0831 | -
Leucine transaminase | 2-Oxoglutarate + L-Leucine <=> 4-Methyl-2-oxopentanoate + L-Glutamate | cytosol | 2.6.1.42, 2.6.1.6, 2.6.1.67 | TM0831 | -
Valine transaminase | 2-Oxoglutarate + L-Valine <=> 3-Methyl-2-oxobutanoate + L-Glutamate | cytosol | 2.6.1.42, 2.6.1.6 | TM0831 | -
2-isopropylmalate synthase | 3-Methyl-2-oxobutanoate + Acetyl-CoA + H2O => 3-Carboxy-3-hydroxy-4-methylpentanoate + CoA + H+ | cytosol | 2.3.3.13 | TM0552 or TM0553 | -
2-isopropylmalate hydratase | 2-Isopropylmaleate + H2O <=> 3-Carboxy-3-hydroxy-4-methylpentanoate | cytosol | 4.2.1.33 | TM0554 and leuD | -
Dihydroxy-acid dehydratase (2,3-dihydroxy-3-methylbutanoate) | (R)-2,3-Dihydroxy-3-methylbutanoate => 3-Methyl-2-oxobutanoate + H2O | cytosol | 4.2.1.9 | TM0551 | -
Propionyl-CoA carboxylase | ATP + Bicarbonate + Propanoyl-CoA => ADP + H+ + (S)-Methylmalonyl-CoA + Phosphate | cytosol | 6.4.1.3 | TM0716 and TM0717 | -
3-isopropylmalate dehydrogenase | 3-Carboxy-2-hydroxy-4-methylpentanoate + NAD+ <=> 3-Carboxy-4-methyl-2-oxopentanoate + H+ + NADH | cytosol | 1.1.1.85 | TM0556 | -
2-Oxo-4-methyl-3-carboxypentanoate decarboxylation | 3-Carboxy-4-methyl-2-oxopentanoate + H+ => 4-Methyl-2-oxopentanoate + CO2 | cytosol | 1.1.1.85 | S_0001 | -
3-isopropylmalate dehydratase | 3-Carboxy-2-hydroxy-4-methylpentanoate <=> 2-Isopropylmaleate + H2O | cytosol | 4.2.1.33 | TM0554 and leuD | -

Genes: TM0548, ilvH, TM0551, TM0550, S_0001, TM0716, TM0717, TM0831, TM0556, TM0552, TM0553, TM0554, leuD